Pathway: L-methionine biosynthesis via salvage pathway
Organism: Anoxybacillus flavithermus (strain DSM 21510 / WK1)

Class: Amino-acid biosynthesis

Sub-pathway: S-methyl-5-thio-alpha-D-ribose 1-phosphate from S-methyl-5'-thioadenosine (hydrolase route)
Step 1 of 2: 5'-methylthioadenosine/S-adenosylhomocysteine nucleosidase, gene mtnN (Aflv_0759), UniProt B7GIU7, EC 3.2.2.9
  S-adenosyl-L-homocysteine + H2O = S-(5-deoxy-D-ribos-5-yl)-L-homocysteine + adenine [RHEA:17805]
  S-methyl-5'-thioadenosine + H2O = 5-(methylsulfanyl)-D-ribose + adenine [RHEA:13617]
  5'-deoxyadenosine + H2O => 5-deoxy-D-ribose + adenine [RHEA:29859]
  Evidence for the pathway: by sequence model
